IQGAP3: pathway-derived functional interactions
Reactome functional interaction network. Organism: Homo sapiens.

IQGAP3 inhibits (-) [inhibition, same complex, same reaction] CALM3.
IQGAP3 inhibits (-) [inhibition] CDH1, CTNNA1, CTNNB1, MEN1.
IQGAP3 is acted on by [activation, same complex, shared input] CDC42, RAC1.
IQGAP3 is acted on by [expression control] E2F4.
IQGAP3 is functionally linked, without direction, to [same reaction, shared input] IQGAP1.
IQGAP3 is functionally linked, without direction, to [shared input] IQGAP2.